Pathway figure: Derangements and Reversibility of Energy Metabolism in Failing Hearts Resulting from Volume Overload: Transcriptomics and Metabolomics Analyses
Paper: Derangements and Reversibility of Energy Metabolism in Failing Hearts Resulting from Volume Overload: Transcriptomics and Metabolomics Analyses. Ying-Chang Tung, et al. Int J Mol Sci. 2022 Jun;23(12):6809. PMC9224487, F3a

Caption: Differential expression of genes (fold change > 1.5 and p < 0.05) involved in glycolysis (A), hexosamine biosynthetic pathway (B), and fatty acid oxidation (C) in volume-overloaded rats in the heart failure (HF) phase and in volume-overloaded rats after correction of volume overload in the HF phase (HFCOV). The ovals in the maps represent enzymes in each metabolic pathway, with red and green denoting upregulation and downregulation of gene expression, respectively. n = 4 per group.
